TTC22 (Homo sapiens): relations recorded in Comparative Toxicogenomics Database

TTC22 is affected by Lactic Acid [PMID 30851411]; Zinc deficiency [PMID 18356318]; arsenite(3-) [PMID 23974009, 32406909]; benzo[a]pyrene [PMID 27901495]; fonofos [PMID 22847954]; hydroquinone O-beta-D-glucopyranoside [PMID 17103032]; paracetamol [PMID 29067470, 33387578]; parathion [PMID 22847954]; sodium arsenite [PMID 34032870]; terbufos [PMID 22847954].